Organism: Homo sapiens
Category: Metabolite Pathway / Metabolic

Steps
1. L-Serine + PC(11M5/11M3) => Choline + PS(11M5/11M3); enzyme: Phosphatidylserine synthase 1 (PTDSS1); EC 2.7.8.-
2. PS(11M5/11M3) => PE(11M5/11M3) + Carbon dioxide; enzyme: Phosphatidylserine decarboxylase proenzyme (PISD)
3. Ethanolamine + Adenosine triphosphate => Adenosine diphosphate + Hydrogen Ion + O-Phosphoethanolamine; enzyme: Choline kinase alpha (CHKA); EC 2.7.1.82
4. Cytidine triphosphate + O-Phosphoethanolamine => CDP-Ethanolamine + Pyrophosphate; enzyme: Ethanolamine-phosphate cytidylyltransferase (PCYT2); EC 2.7.7.14
5. CDP-Ethanolamine + DG(11M5/11M3/0:0) => Cytidine monophosphate + PE(11M5/11M3); enzyme: Choline/ethanolaminephosphotransferase 1 (CEPT1)

Linked pathways
Phosphatidylcholine Biosynthesis via PC(11M5/11M3)

Proteins
Phosphatidylserine synthase 1 (PTDSS1, P48651); Phosphatidylserine decarboxylase proenzyme (PISD, Q9UG56); Ethanolamine-phosphate cytidylyltransferase (PCYT2, Q99447); Choline/ethanolaminephosphotransferase 1 (CEPT1, Q9Y6K0); Choline kinase alpha (CHKA, P35790)

Metabolites
Adenosine diphosphate; Adenosine triphosphate; CDP-Ethanolamine; Carbon dioxide; Choline; Cytidine monophosphate; Cytidine triphosphate; DG(11M5/11M3/0:0); Ethanolamine; Hydrogen Ion; L-Serine; O-Phosphoethanolamine; PC(11M5/11M3); PE(11M5/11M3); PS(11M5/11M3); Pyrophosphate

Summary
Phosphatidylethanolamines (PE) are a class of phospholipids that incorporate a phosphoric acid headgroup into a diacylglycerol backbone. They are the second most abundant phospholipid in eukaryotic cell membranes, and contrary to phosphatidylcholine, it is concentrated with phosphatidylserine in the cell membrane's inner leaflet. In Homo sapiens, there exist two phosphatidylethanolamine biosynthesis pathways. In the visualization, all enzymes that are dark green in colour are membrane-localized. The first pathway synthesizes phosphatidylethanolamine from ethanolamine via the Kennedy pathway. First, the cytosol-localized enzyme choline/ethanolamine kinase catalyzes the conversion of choline into phosphocholine. Second, choline-phosphate cytidylyltransferase, localized to the endoplasmic reticulum membrane, catalyzes the conversion of phosphocholine to CDP-choline. Last, choline/ethanolaminephosphotransferase catalyzes phosphatidylcholine biosynthesis from CDP-choline. It requires either magnesium or manganese ions as cofactors. Phosphatidylethanolamine is also synthesized from phosphatidylserine at the mitochondrial inner membrane by phosphatidylserine decarboxylase. Phosphatidylserine, itself, is synthesized using a base-exchange reaction with phosphatidylcholine. This reaction is catalyzed by phosphatidylserine synthase which is located in the endoplasmic reticulum membrane.

References
PMID 22791820, PMID 10893425, PMID 19915674, PMID 1618328, PMID 16554811, PMID 15489334, PMID 9083101, PMID 14702039

Pathway: Phosphatidylethanolamine Biosynthesis PE(11M5/11M3) (SMP0030381, PW031263)